A Glutathione-dependent Thiol Reductase Assoiated with a Step in Lysine Biosynthesis

Functional roles, each with the reactions it catalyses.

N-succinyl-L,L-diaminopimelate desuccinylase (EC 3.5.1.18)
  H2O + N-Succinyl-L-2,6-diaminopimelate <=> Succinate + LL-2,6-Diaminopimelate (rxn01973)

Class: Clustering-based subsystems > Lysine Biosynthesis